Reaction: ATP + 1,2-Dioctanoyl-sn-glycero-3-phospho-(1D-myo-inositol-4,5-bisphosphate) <-> ADP + 1,2-Dioctanoyl-sn-glycero-3-phospho-(1D-myo-inositol-3,4,5-trisphosphate) (SABIO-RK)

Homo sapiens: phosphatidylinositol-4,5-bisphosphate 3-kinase (EC 2.7.1.153), PIK3CA (P42336), PIK3R1 (P27986). Source: Kinetic and structural analyses reveal residues in phosphoinositide 3-kinase α that are critical for catalysis and substrate recognition (PMID 28676499).
  ATP + 1,2-Dioctanoyl-sn-glycero-3-phospho-(1D-myo-inositol-4,5-bisphosphate) => 1,2-Dioctanoyl-sn-glycero-3-phospho-(1D-myo-inositol-3,4,5-trisphosphate) + ADP; rate law Michaelis-Menten; recombinant; 30 °C; concentration(1,2-Dioctanoyl-sn-glycero-3-phospho-(1D-myo-inositol-4,5-bisphosphate)) 7.8e-07 to 5e-05 M, concentration(unknown compound) 0.005 mg/ml, concentration(ATP) 0.0002 M, Km(1,2-Dioctanoyl-sn-glycero-3-phospho-(1D-myo-inositol-4,5-bisphosphate)) 1.8e-06 ± 3e-08 M, Vmax 2.833e-14 ± 1e-15 mol/s
  1,2-Dioctanoyl-sn-glycero-3-phospho-(1D-myo-inositol-4,5-bisphosphate) + ATP => 1,2-Dioctanoyl-sn-glycero-3-phospho-(1D-myo-inositol-3,4,5-trisphosphate) + ADP; rate law Michaelis-Menten; recombinant; 30 °C; concentration(ATP) 7.8e-07 to 0.0002 M, concentration(1,2-Dioctanoyl-sn-glycero-3-phospho-(1D-myo-inositol-4,5-bisphosphate)) 4e-05 M, concentration(unknown compound) 0.005 mg/ml, Km(ATP) 2e-06 ± 5e-07 M, Vmax 2.833e-14 ± 1e-15 mol/s
  1,2-Dioctanoyl-sn-glycero-3-phospho-(1D-myo-inositol-4,5-bisphosphate) + ATP => ADP + 1,2-Dioctanoyl-sn-glycero-3-phospho-(1D-myo-inositol-3,4,5-trisphosphate)
  ATP + 1,2-Dioctanoyl-sn-glycero-3-phospho-(1D-myo-inositol-4,5-bisphosphate) => ADP + 1,2-Dioctanoyl-sn-glycero-3-phospho-(1D-myo-inositol-3,4,5-trisphosphate)
  ATP + 1,2-Dioctanoyl-sn-glycero-3-phospho-(1D-myo-inositol-4,5-bisphosphate) => 1,2-Dioctanoyl-sn-glycero-3-phospho-(1D-myo-inositol-3,4,5-trisphosphate) + ADP
  1,2-Dioctanoyl-sn-glycero-3-phospho-(1D-myo-inositol-4,5-bisphosphate) + ATP => 1,2-Dioctanoyl-sn-glycero-3-phospho-(1D-myo-inositol-3,4,5-trisphosphate) + ADP